Reaction: D-mannose + G00272 = G00374 + H2O
Not balanced or not checked.

The same reaction in each source database:
- KEGG: G00374 + H2O <=> G00272 + D-Mannose

Names: Man9GlcNAc2-[protein]2-alpha-mannohydrolase (configuration-inverting); endoplasmic reticulum Man9GlcNAc2 1,2-alpha-mannosidase
EC numbers: 3.2.1.209 (endoplasmic reticulum Man9GlcNAc2 1,2-alpha-mannosidase)
Source identifiers: KEGG R12477
MetaNetX MNXR163864
